A compound

Properties
Formula: C47H74O18
Exact mass: 926.4875
Mol weight: 927.08

Classification
Phytochemical compounds > Terpenoids > Triterpenoids (C30) > Oleananes
Glycosides > O-glycosides > Saponins > Triterpenoid

Name of this compound: Chikusetsusaponin IV
KEGG compound C17540
Also called: Araloside A

Cross-references
CAS: 7518-22-1
PubChem: 96023885
ChEBI: 67975
KNApSAcK: C00032814 C00038486
NIKKAJI: J39.348G
